meta cleavage pathway of aromatic compounds

Source: MetaCyc pathway diagram

Processes:
1. H+ + benzoate + O2 + NADH => 3,5-cyclohexadiene-1,2-diol-1-carboxylate + NAD+
   catalysed by: benzoate 1,2-dioxygenase (BenB, BenA, BenC); benzoate 1,2-dioxygenase (XylX, XylY, XylZ)
2. 3,5-cyclohexadiene-1,2-diol-1-carboxylate + NAD+ => catechol + CO2 + NADH
   catalysed by: BenD; XylL
3. O2 + catechol => H+ + HMS
   catalysed by: pyrogallol dioxygenase / catechol dioxygenase; catechol 2,3-dioxygenase; XylE
4. H2O + NAD+ + HMS => 2 H+ + NADH + (2Z,4E)-2-hydroxyhexa-2,4-dienedioate
   catalysed by: PraB; 2-hydroxymuconate 6-semialdehyde dehydrogenase (inhibited by iodoacetate, N-ethylmaleimide, Hg2+, p-chloromercuribenzoate, Cu2+, Zn2+); XylG
5. (2Z,4E)-2-hydroxyhexa-2,4-dienedioate <=> (3E)-2-oxohex-3-enedioate
   catalysed by: XylH; CnbG; 4-oxalocrotonate tautomerase (inhibited by Mg2+, p-chloromercuribenzoate, Zn2+, tiron, 2-oxopent-4-enoate, Ca2+, K+, Mn2+, 2-oxovalerate, oxaloacetate, iodoacetate); PraC
6. H+ + (3E)-2-oxohex-3-enedioate => CO2 + (2Z)-2-hydroxypenta-2,4-dienoate
   catalysed by: XylI; NbaG; AmnE (needs or is activated by Mg2+, Mn2+) (inhibited by Fe3+, Cu2+, Fe2+, Ag+); PraD; CnbF; 2-oxo-3-hexenedioate decarboxylase (needs or is activated by Mg2+) (inhibited by p-chloromercuribenzoate, tiron, Mn2+, ferricyanide, Co2+, iodoacetate, N-ethylmaleimide, Fe2+)
7. H2O + HMS => formate + H+ + (2Z)-2-hydroxypenta-2,4-dienoate
   catalysed by: XylF
8. H2O + (2Z)-2-hydroxypenta-2,4-dienoate => (S)-4-hydroxy-2-oxopentanoate
   catalysed by: 2-oxopent-4-enoate hydratase; AhdF (needs or is activated by Mg2+) (inhibited by Hg2+); TodG; MhpD (needs or is activated by Mn2+) (inhibited by oxalate); XylJ; CnbE
9. (S)-4-hydroxy-2-oxopentanoate <=> acetaldehyde + pyruvate
   catalysed by: TodH; DmpG (needs or is activated by Mn2+) (inhibited by NADH, Zn2+); XylK; 4-hydroxy-2-oxovalerate aldolase; MhpE; CmtG
10. coenzyme A + acetaldehyde + NAD+ <=> acetyl-CoA + H+ + NADH
   catalysed by: DmpF; CmtH; TodI; 133318 [chloroplast]; aldehyde dehydrogenase; acetaldehyde dehydrogenase; AdhE; MhpF; AdhE (needs or is activated by Fe2+, a thiol, 3-pyridinecarboxaldehyde adenine dinucleotide, NAD+) (inhibited by guaiacol, AMP, benzaldehyde, ADP-D-ribose); EutE

Identifier: PWY-5430
